EC 3.4.21.109: matriptase (BRENDA) (part 3 of 8)
Reaction: cleaves various synthetic substrates with Arg or Lys at the P1 position and prefers small side-chain amino acids, such as Ala and Gly, at the P2 position

Jin, J.S.; Cheng, T.F.; Tsai, W.C.; Sheu, L.F.; Chiang, H.; Yu, C.P. Expression of the serine protease, matriptase, in breast ductal carcinoma of Chinese women: correlation with clinicopathological parameters (2007), Histol. Histopathol., 22, 305-309.
Organisms: Homo sapiens
Protein: Chinese women
Natural substrates and products: matriptase cleaves and activates proteins implicated in the progression of cancer
Localisation: cell surface; cytosol; membrane (transmembrane enzyme); no enzyme in tumor surrounding stromal cells and the extracellular matrix, overview
Source tissue: breast fibroadenoma cell; breast invasive ductal carcinoma cell (of ductal carcinomas in situ, and grade I-III invasive ductal carcinomas); epithelium (surface epithelial cells); enzyme expression analysis in cancer cells, overview
Application: diagnostics (the enzyme might be a good biomarker in treatment of malignant breast tumors)

Desilets, A.; Beliveau, F.; Vandal, G.; McDuff, F.O.; Lavigne, P.; Leduc, R. Mutation G827R in matriptase causing autosomal recessive Ichthyosis with hypotrichosis yields an inactive protease (2008), J. Biol. Chem., 283, 10535-10542.
Organisms: Homo sapiens
Reaction and mechanism: cleaves various synthetic substrates with Arg or Lys at the P1 position and prefers small side-chain amino acids, such as Ala and Gly, at the P2 position (Asp771, His656, and Ser805 are the residues of the catalytic triad)
Natural substrates and products: the G827R mutation in patients with autosomal recessive ichthyosis with hypotrichosis leads to the expression of an inactive protease
Substrates and products: benzyloxycarbonyl-Gln-Ala-Arg-7-amido-4-methylcoumarin + H2O -> benzyloxycarbonyl-Gln-Ala-Arg + 7-amino-4-methylcoumarin; the enzyme performs autoproteolysis
Inhibitors (-): hepatocyte growth factor activator inhibitor-1 (HAI-1, without HAI-1 active matriptase may become unstable, leading to its degradation and low protein expression)
Localisation: cell surface; extracellular; intracellular; membrane (a type II transmembrane serine protease)
Post-translational modification: proteolytic modification (autocatalytic cleavage from the zymogen to the active form, autocatalytic activation cleavage at Arg614, and processing at the Gly149 site after which the enzyme remains associated with the membrane, the recombinant refolded truncated wild-type zymogen is capable to autoactivate, overview)
Variants: G827R (the mutation in the catalytic domain causes autosomal recessive Ichthyosis with hypotrichosis, the G827R mutant is catalytically inactive and does not perform autoproteolysis due to a blockade of access to the binding/catalytic cleft of the enzyme, molecular modeling, overview, elevated expression levels compared to the wild-type enzyme, the G827R substitution does not impair the ability of the protease to localize at the cell surface); generation of the 26 kDa soluble form in matriptase expressing cells is not strictly autocatalytic and may involve other proteases; S805A (mutation of a catalytic residue, inactive mutant, elevated expression levels compared to the wild-type enzyme)
Subunits: x * 95000, full-length transmembrane isoform, SDS-PAGE, x * 80000, Gly149-early processed isoform, SDS-PAGE, x * 26000-29000, activated recombinant truncated wild-type catalytic domain, SDS-PAGE; generation of the 26 kDa soluble form in matriptase expressing cells is not strictly autocatalytic and may involve other proteases, molecular modeling of wild-type and mutant G287R active site structures
Molecular weight: 80000 Da (x * 95000, full-length transmembrane isoform, SDS-PAGE, x * 80000, Gly149-early processed isoform, SDS-PAGE, x * 26000-29000, activated recombinant truncated wild-type catalytic domain, SDS-PAGE); 95000 Da (x * 95000, full-length transmembrane isoform, SDS-PAGE, x * 80000, Gly149-early processed isoform, SDS-PAGE, x * 26000-29000, activated recombinant truncated wild-type catalytic domain, SDS-PAGE)
pH optimum: 9 (assay at)
Temperature optimum: 37 °C (assay at)
Cloning: expression of mutant S805A in BT549 breast cancer cells, expression of truncated wild-type zymogen and mutant G287R, comprising residues 596-855 and consisting of the C-terminal end of the fourth LDLRA domain, the activation domain, and the catalytic domain, in Escherichia coli in inclusion bodies, expression of wild-type enzyme in HEK-293 cells
Purification: recombinant truncated wild-type zymogen and mutant G287R from Escherichia coli
Renaturation: recombinant truncated wild-type zymogen and mutant G287R from Escherichia coli inclusion bodies
Names used: the enzyme is a member of the type II transmembrane serine protease family

Steinmetzer, T.; Schweinitz, A.; Stuerzebecher, A.; Doennecke, D.; Uhland, K.; Schuster, O.; Steinmetzer, P.; Mueller, F.; Friedrich, R.; Than, M.E.; Bode, W.; Stuerzebecher, J. Secondary amides of sulfonylated 3-amidinophenylalanine. New potent and selective inhibitors of matriptase (2006), J. Med. Chem., 49, 4116-4126.
Organisms: Homo sapiens
Protein: ST14 (Q9Y5Y6)
Natural substrates and products: hepatocyte growth factor/scatter factor + H2O -> activated hepatocyte growth factor/scatter factor + ? (the enzyme is involved in tumor progression and metastasis); pro-urokinase plasminogen activator + H2O -> urokinase plasminogen activator + propeptide of urokinase plasminogen activator (the enzyme is involved in tumor progression and metastasis)
Substrates and products: hepatocyte growth factor/scatter factor + H2O -> activated hepatocyte growth factor/scatter factor + ?; pro-urokinase plasminogen activator + H2O -> urokinase plasminogen activator + propeptide of urokinase plasminogen activator
Inhibitors (-): 2-Nas-Phe(3-Am)-4-(2-guanidinoethyl)piperidide; 3-TAPAP; 3-[(2S)-3-[4-(N-carbamimidoyl-b-alanyl)piperazin-1-yl]-3-oxo-2-([[2,4,6-tris(1-methylethyl)phenyl]sulfonyl]amino)propyl]benzenecarboximidamide; 4-([1-[(2S)-3-(3-carbamimidoylphenyl)-2-([[2,4,6-tris(1-methylethyl)phenyl]sulfonyl]amino)propanoyl]piperidin-4-yl]carbonyl)piperidine-1-carboximidamide; CVS-3983 (a selective arginal-derived matriptase inhibitor); N-(2-aminoethyl)-1-(3-carbamimidoyl-N-[[2,4,6-tris(1-methylethyl)phenyl]sulfonyl]-L-phenylalanyl)piperidine-4-carboxamide; N-(3-[[(1S)-2-[4-(2-aminoethyl)piperidin-1-yl]-1-(3-carbamimidoylbenzyl)-2-oxoethyl]sulfamoyl]phenyl)-b-alaninamide; sulfated 3-amidinophenylalanine derivatives (deiverse variants, overview)
Ki: 0.0000033 mM for CVS-3983; 0.0000066 mM for N-(3-[[(1S)-2-[4-(2-aminoethyl)piperidin-1-yl]-1-(3-carbamimidoylbenzyl)-2-oxoethyl]sulfamoyl]phenyl)-b-alaninamide (pH 8.0, recombinant catalytic enzyme domain); 0.000014 mM for 4-([1-[(2S)-3-(3-carbamimidoylphenyl)-2-([[2,4,6-tris(1-methylethyl)phenyl]sulfonyl]amino)propanoyl]piperidin-4-yl]carbonyl)piperidine-1-carboximidamide (pH 8.0, recombinant catalytic enzyme domain); 0.000026 mM for N-(2-aminoethyl)-1-(3-carbamimidoyl-N-[[2,4,6-tris(1-methylethyl)phenyl]sulfonyl]-L-phenylalanyl)piperidine-4-carboxamide (pH 8.0, recombinant catalytic enzyme domain); 0.00005 mM for 2-Nas-Phe(3-Am)-4-(2-guanidinoethyl)piperidide (pH 8.0, recombinant catalytic enzyme domain); 0.000082 mM for 3-[(2S)-3-[4-(N-carbamimidoyl-b-alanyl)piperazin-1-yl]-3-oxo-2-([[2,4,6-tris(1-methylethyl)phenyl]sulfonyl]amino)propyl]benzenecarboximidamide (pH 8.0, recombinant catalytic enzyme domain)
Localisation: membrane (matriptase is a type II transmembrane trypsin-like serine protease)
Source tissue: epithelium; PC-3 cell
pH optimum: 8 (assay at)
Crystal structure: purified recombinant refolded His-tagged matriptase catalytic domain in complex with benzamidine, 2-Nas-Phe(3-Am)-4-(2-guanidinoethyl)piperidide, and 4-([1-[(2S)-3-(3-carbamimidoylphenyl)-2-([[2,4,6-tris(1-methylethyl)phenyl]sulfonyl]amino)propanoyl]piperidin-4-yl]carbonyl)piperidine-1-carboximidamide, hanging drop vapor diffusion method, 18°C, 5 mg/mL matriptase, from 10 mM benzamidine, 0.1 M Tris-HCl, pH 8.5, 20% PEG 8000, and 200 mM MgCl2, X-ray diffraction structure determination and analysis at 2.1-2.2 A resolution
Cloning: expression of the His-tagged matriptase catalytic domain in Escherichia coli strain BL21(DE3) in inclusion bodies
Purification: recombinant refolded His-tagged matriptase catalytic domain nickel affinity chromatography
Renaturation: recombinant His-tagged matriptase catalytic domain from Escherichia coli strain BL21(DE3) inclusion bodies by denaturation with 6 M guanidinium hydrochloride, and refolding by dilution in 50 mM Tris-HCl, 0.5 M L-arginine, 20 mM CaCl2, 1 mM EDTA, 0,1 M NaCl, and 1 mM cysteine, pH 7.5

Li, P.; Jiang, S.; Lee, S.L.; Lin, C.Y.; Johnson, M.D.; Dickson, R.B.; Michejda, C.J.; Roller, P.P. Design and synthesis of novel and potent inhibitors of the type II transmembrane serine protease, matriptase, based upon the sunflower trypsin inhibitor-1 (2007), J. Med. Chem., 50, 5976-5983.
Organisms: Homo sapiens
Natural substrates and products: matriptase blockade could potentially modulate tumorigenesis and metastasis in vivo
Inhibitors (-): inhibitor design and synthesis, inhibitory potency and structure-activity relationships, overview, matriptase blockade could potentially modulate tumorigenesis and metastasis in vivo; sunflower trypsin inhibitor-1 (and several derivatives with different amino acid side chains, overview)
Ki: 0.0001 mM for sunflower trypsin inhibitor-1
Localisation: membrane (matriptase is a type II transmembrane protein)
Source tissue: breast cancer cell

Farady, C.J.; Sun, J.; Darragh, M.R.; Miller, S.M.; Craik, C.S. The mechanism of inhibition of antibody-based inhibitors of membrane-type serine protease 1 (MT-SP1) (2007), J. Mol. Biol., 369, 1041-1051.
Organisms: Homo sapiens
Natural substrates and products: pro-urokinase plasminogen activator + H2O -> urokinase plasminogen activator + propeptide of urokinase plasminogen activator
Inhibitors (-): 4-aminobenzamidine (weak competitive inhibition, competition assay with antibody inhibitors, overview); Bovine pancreatic trypsin inhibitor (BPTI); scFv antibody E2 (competitive mechanism of inhibition of the scFv antibody enzyme inhibitors, which competes with substrate binding in the S1 site, the antibody binds to a number of residues flanking the active site, forming a unique three-dimensional binding epitope); scFv antibody S4 (competitive mechanism of inhibition of the scFv antibody enzyme inhibitors, which competes with substrate binding in the S1 site, the antibody binds to a number of residues flanking the active site, forming a unique three-dimensional binding epitope)
Ki: inhibition kinetics with antobodies E2 and S4 and point mutants thereof, overview; 0.0000000123 mM for scFv antibody E2; 0.0000000497 mM for Bovine pancreatic trypsin inhibitor; 0.0000000704 mM for scFv antibody S4; 0.0288 mM for 4-aminobenzamidine
KM: pre-steady-state and steady-state kinetics, stopped-flow, overview; 0.0017 mM for pro-urokinase plasminogen activator
kcat: 0.89 s-1 for pro-urokinase plasminogen activator
Variants: D217A (site-directed mutagenesis, the mutant shows altered inhibition kinetics with different inhibitors, overview); D60A (site-directed mutagenesis, the mutant shows altered inhibition kinetics with different inhibitors, overview); D96A (site-directed mutagenesis, the mutant shows altered inhibition kinetics with different inhibitors, overview); E169A (site-directed mutagenesis, the mutant shows altered inhibition kinetics with different inhibitors, overview); F94A (site-directed mutagenesis, the mutant shows altered inhibition kinetics with different inhibitors, overview); F97A (site-directed mutagenesis, the mutant shows altered inhibition kinetics with different inhibitors, overview); F99A (site-directed mutagenesis, inactive mutant); H143A (site-directed mutagenesis, the mutant shows altered inhibition kinetics with different inhibitors, overview); I41A (site-directed mutagenesis, the mutant shows altered inhibition kinetics with different inhibitors, overview); I60A (site-directed mutagenesis, the mutant shows altered inhibition kinetics with different inhibitors, overview); K224A (site-directed mutagenesis, the mutant shows altered inhibition kinetics with different inhibitors, overview); L153A (site-directed mutagenesis, the mutant shows altered inhibition kinetics with different inhibitors, overview); N95A (site-directed mutagenesis, the mutant shows altered inhibition kinetics with different inhibitors, overview); Q145A (site-directed mutagenesis, the mutant shows altered inhibition kinetics with different inhibitors, overview); Q174A (site-directed mutagenesis, the mutant shows altered inhibition kinetics with different inhibitors, overview); Q175A (site-directed mutagenesis, the mutant shows altered inhibition kinetics with different inhibitors, overview); Q192A (site-directed mutagenesis, inactive mutant); Q221A (site-directed mutagenesis, the mutant shows altered inhibition kinetics with different inhibitors, overview); Q38A (site-directed mutagenesis, the mutant shows altered inhibition kinetics with different inhibitors, overview); R222A (site-directed mutagenesis, the mutant shows altered inhibition kinetics with different inhibitors, overview); R60A (site-directed mutagenesis, the mutant shows altered inhibition kinetics with different inhibitors, overview); R87A (site-directed mutagenesis, the mutant shows altered inhibition kinetics with different inhibitors, overview); T150A (site-directed mutagenesis, the mutant shows altered inhibition kinetics with different inhibitors, overview); T98A (site-directed mutagenesis, the mutant shows altered inhibition kinetics with different inhibitors, overview); W215A (site-directed mutagenesis, inactive mutant); Y146A (site-directed mutagenesis, the mutant shows altered inhibition kinetics with different inhibitors, overview)
Names used: membrane-type serine protease 1; MT-SP1

List, K.; Bugge, T.H.; Szabo, R. Matriptase: potent proteolysis on the cell surface (2006), Mol. Med., 12, 1-7.
Organisms: Homo sapiens
Natural substrates and products: matriptase has an essential physiological role in profilaggrin processing, corneocyte maturation, and lipid matrix formation associated with terminal differentiation of the oral epithelium and the epidermis, and is also critical for hair follicle growth, matriptase and HAI expression are frequently dysregulated in human cancer, and matriptase expression, that is unopposed by HAI-1, potently promotes carcinogenesis and metastatic dissemination in animal models, matriptase dramatically increases apoptosis of immature thymocytes in the thymus, leading to thymocyte depletion, physiological functions of matriptase, the enzyme is involved in epithelial carcinogenesis, detailed overview
Substrates and products: matriptase binds cytosolic proteins to regulate enzymatic activity and cellular distribution of the protease
Metals and ions: Ca2+ (required for autoactivation)
Activators (+): activation of the matriptase zymogen requires sequential N-terminal cleavage, activation site autocleavage, and transient association with HAI-1, different activation mechanisms, matriptase translocates to the cell surface and is activated within min after exposure of breast cancer cells to sphingosine-1-phosphate, a serum-derived lipid that signals through specific G-protein-coupled receptor, this activation process was shown to require actin cytoskeleton remodeling, overview
Inhibitors (-): hepatocyte growth factor activator inhibitor (HAI-1, the cognate transmembrane inhibitor of the enzyme, which is coexpressed with matriptase in epithelium); autoinhibitory role of the LDLRA modules that may prevent premature activation of matriptase in the absence of appropriate activation stimuli
Localisation: cell surface (matriptase translocates to the cell surface and is activated within min after exposure of breast cancer cells to sphingosine-1-phosphate requiring actin cytoskeleton remodeling); plasma membrane (lacks a classical signal peptide, and the N-terminal signal anchor, which is not removed during synthesis, functions as a single-span transmembrane domain that orients the protease in the plasma membrane as a type II integral membrane protein with a cytoplasmic N-terminus and an extracellular C-terminus)
Source tissue: adrenal gland; alveolus; breast cancer cell; bronchiole; colon; duodenum; epidermis; epididymis; epithelial carcinoma cell; epithelium (expression in most human epithelia); esophagus; gall bladder; kidney; expression profile of matriptase in cancer tissues, overview; ovary; pancreas; prostate gland; rectum; seminal vesicle; small intestine; stomach; thyroid gland; trachea; urinary bladder; uterus; vagina
Post-translational modification: glycoprotein (matriptase contains four functional N-glycosylation sites, Asn109, 302, 485, and 772, whereas the inactivation of Asn109 and Asn485 has no effect on the activation of matriptase, glycosylation of the first CUB domain, Asn302, and the catalytic domain, Asn772, is required for zymogen activation in cultured breast cancer cells); proteolytic modification (activation of the matriptase zymogen requires sequential N-terminal cleavage, activation site autocleavage, and transient association with HAI-1, the mature single-chain proenzyme is first cleaved after Gly149 located in a conserved GSVIA motif in the N-terminal SEA domain by an unknown proteolytic activity or possibly by nonenzymatic hydrolysis of the dependent on SEA domain cleavage, matriptase next is converted into its active conformation by proteolytic cleavage after Arg614 within the highly conserved activation cleavage site R-VVGG in the serine protease domain)
Variants: mutations in any of the residues of the catalytic triad render matriptase unable to undergo activation site cleavage, inactivating mutations in the Ca2+-binding motifs of any or all of the four LDLRA domains prevents the activation of matriptase
Subunits: x * 80000-90000, domain structure, overview
Names used: epithin; MT-SP1; ST14; TADG-15

Szabo, R.; Molinolo, A.; List, K.; Bugge, T.H. Matriptase inhibition by hepatocyte growth factor activator inhibitor-1 is essential for placental development (2007), Oncogene, 26, 1546-1556.
Organisms: Mus musculus
Natural substrates and products: matriptase inhibition by hepatocyte growth factor activator inhibitor-1 is essential for placental development, mechanism, overview
Inhibitors (-): hepatocyte growth factor activator inhibitor-1 (HAI-1, a Kunitz-type transmembrane serine protease inhibitor, complex formation with the enzyme, enzyme inhibition is essential for placental development, overview)
Source tissue: embryo (the enzyme is co-expressed with hepatocyte growth factor activator inhibitor-1 in both extraembryonic and embryonic tissue); the enzyme is co-expressed with hepatocyte growth factor activator inhibitor-1 in both extraembryonic and embryonic tissue, overview; placenta (enzyme inhibition is essential for placental development, overview)
Variants: genetic ablation of the enzyme in hepatocyte growth factor activator inhibitor-1-deficient embryos restores the integrity of chorionic trophoblasts and enables placental labyrinth formation and development in turn, which otherwise is prevented, overview, phenotype of single enzyme knockout and double enzyme and inhibitor knockout mutant embryos, overview

Jiang, S.; Li, P.; Lee, S.L.; Lin, C.Y.; Long, Y.Q.; Johnson, M.D.; Dickson, R.B.; Roller, P.P. Design and synthesis of redox stable analogues of sunflower trypsin inhibitors (SFTI-1) on solid support, potent inhibitors of matriptase (2007), Org. Lett., 9, 9-12.
Organisms: Homo sapiens
Inhibitors (-): inhibitor synthesis and validation, overview; sunflower trypsin inhibitor-1 (SFTI-1, isolated from sunflower seeds); sunflower trypsin inhibitor-2 (SFTI-2); sunflower trypsin inhibitor-3 (SFTI-3)
Ki: 0.00000092 mM for sunflower trypsin inhibitor-1; 0.0000025 mM for sunflower trypsin inhibitor-3; 0.000025 mM for sunflower trypsin inhibitor-2
Localisation: membrane (matriptase is a type II transmembrane protein)
Names used: matriptase is a member of the type II transmembrane serine protease family

Tsui, K.H.; Chang, P.L.; Feng, T.H.; Chung, L.C.; Sung, H.C.; Juang, H.H. Evaluating the function of matriptase and N-acetylglucosaminyltransferase V in prostate cancer metastasis (2008), Anticancer Res., 28, 1993-1999.
Organisms: Homo sapiens
Activators (+): N-acetylglucosaminyltransferase V (the transient overexpression of N-acetylglucosaminyltransferase V, MGAT5, significantly enhances the activity of matriptase)
Source tissue: CA-HPV-10 cell; DU-145 cell; LNCaP cell; PC-3 cell; PC-J cell (subculture cell line of PC-3 cells); PZ-HPV-7 cell
Application: medicine (matriptase may play an important role in the metastasis of prostate cancer)
Names used: matriptase

Tseng, I.C.; Chou, F.P.; Su, S.F.; Oberst, M.; Madayiputhiya, N.; Lee, M.S.; Wang, J.K.; Sloane, D.E.; Johnson, M.; Lin, C.Y. Purification from human milk of matriptase complexes with secreted serpins: mechanism for inhibition of matriptase other than HAI-1 (2008), Am. J. Physiol. Cell Physiol., 295, C423-C431.
Organisms: Homo sapiens
Protein: ST14 (Q9Y5Y6)
Activators (+): hepatocyte growth factor activator inhibitor (HAI-1, zymogen activator of matriptase); controlled by a serpin complex, consisting of antithrombin III, alpha1-antitrypsin and alpha2-antiplasmin
Inhibitors (-): hepatocyte growth factor activator inhibitor (HAI-1, conventional protease inhibitor); controlled by a serpin complex, consisting of antithrombin III, alpha1-antitrypsin and alpha2-antiplasmin
Localisation: membrane
Source tissue: breast cancer cell; carcinoma cell; epithelial cell; macrophage; mammary epithelial cell line; milk; monocyte; ovary cancer cell line
Subunits: heteromer (noncatalytic domain 45 kDa, serine protease domain 25 kDa, serpins 55 kDa)
Molecular weight: 25000 Da (serine protease domain, identified by SDS-PAGE, Western blot analysis and LC-MS,MS, without serpin complex); 45000 Da (noncatalytic domain, identified by SDS-PAGE, Western blot analysis and LC-MS,MS); 80000 Da (serine protease domain, identified by SDS-PAGE, Western blot analysis and LC-MS,MS, including serpin complex); 110000 Da (matripase complex)
Purification: from human milk using a CM-Sepharose FF column and a HAI-1 immunoaffinity column
Names used: epithin; matriptase; MT-SP1; ST-14; TADG15; type 2 transmembrane serine protease

Janciauskiene, S.; Nita, I.; Subramaniyam, D.; Li, Q.; Lancaster, J.R.; Matalon, S. Alpha1-antitrypsin inhibits the activity of the matriptase catalytic domain in vitro (2008), Am. J. Respir. Cell Mol. Biol., 39, 631-637.
Organisms: Homo sapiens
Substrates and products: t-butyloxycarbonyl-Gln-Ala-Arg-7-amido-4-methylcoumarin + H2O -> t-butyloxycarbonyl-Gln-Ala-Arg + 7-amino-4-methylcoumarin (enzymatic activity assay)
Activators (+): auto-activating protease
Inhibitors (-): alpha1-antitrypsin (AAT); hepatocyte growth factor activator inhibitor (HAI-1); sunflower trypsin inhibitor (SFTI-1)
Ki: 0.00000092 mM for sunflower trypsin inhibitor
Localisation: membrane
Source tissue: epithelial cell; matriptase is expressed in prostate, breast and colorectal cancers in vitro and in vivo
Molecular weight: 26000 Da (determined by SDS-PAGE)
pH optimum: 9 (enzymatic activity assay)
Cloning: amino acid residues 596 to 855 and 615 to 855, corresponding to the active sites and catalytic domains of the peptide, respectively, are expressed with a N-terminal His tag in Escherichia coli
Purification: using a metal chelating column and a gel filtration column
Application: medicine (inhibition of matriptase appears to suppress both primar tumor growth and metastasis, leading to considerable interest in the development of potent matriptase inhibitors as anti-cancer drugs)
Names used: epithin; matriptase; MT-SP1; ST14; suppressor of tumorigenicity 14; TADG15; type II transmembrane protease

Schweinitz, A.; Doennecke, D.; Ludwig, A.; Steinmetzer, P.; Schulze, A.; Kotthaus, J.; Wein, S.; Clement, B.; Steinmetzer, T. Incorporation of neutral C-terminal residues in 3-amidinophenylalanine-derived matriptase inhibitors (2009), Bioorg. Med. Chem. Lett., 19, 1960-1965.
Organisms: Homo sapiens
Natural substrates and products: insulin-like growth factor binding protein related protein-1 -> ? (IGFBP-rP1); pro-hepatocyte growth factor/scatter factor + H2O -> ? (pro-HGF/SF); pro-uPA + H2O -> ?; profilaggrin + H2O -> ?; prostasin + H2O -> ?; protease-activated receptor-2 -> ? (PAR2); stromelysin + H2O -> ? (MMP-3)
Activators (+): under normal conditions the activity of matriptase is tightly regulated by the endogenous hepatocyte growth factor activator inhibitors HAI-1 and, or HAI-2
Inhibitors (-): (2R)-1-(N-[[3-(beta-alanylamino)phenyl]sulfonyl]-3-carbamimidoyl-L-phenylalanyl)piperidine-2-carboxylic acid; (2S)-1-(N-[[3-(beta-alanylamino)phenyl]sulfonyl]-3-carbamimidoyl-L-phenylalanyl)piperidine-2-carboxylic acid; 1-(N-[[3-(b-alanylamino)phenyl]sulfonyl]-3-carbamimidoyl-L-phenylalanyl)piperidine-3-carboxamide; 1-(N-[[3-(beta-alanylamino)phenyl]sulfonyl]-3-carbamimidoyl-L-phenylalanyl)piperidine-4-carboxamide; 4-(1-[3-carbamimidoyl-N-[(3-pyrrolidin-1-ylphenyl)sulfonyl]-L-phenylalanyl]piperidin-4-yl)-N-methylbutanamide; 4-(1-[3-carbamimidoyl-N-[(4'-ethoxybiphenyl-3-yl)sulfonyl]-L-phenylalanyl]piperidin-4-yl)-N-methylbutanamide; 4-(1-[3-carbamimidoyl-N-[(4'-ethylbiphenyl-3-yl)sulfonyl]-L-phenylalanyl]piperidin-4-yl)-N-methylbutanamide; 4-(1-[N-[(4'-tert-butylbiphenyl-3-yl)sulfonyl]-3-carbamimidoyl-L-phenylalanyl]piperidin-4-yl)-N-methylbutanamide; 4-[1-(3-carbamimidoyl-N-[[3-(1H-imidazol-1-yl)phenyl]sulfonyl]-L-phenylalanyl)piperidin-4-yl]-N-methylbutanamide; 4-[1-(3-carbamimidoyl-N-[[3-(2-oxopiperazin-1-yl)phenyl]sulfonyl]-L-phenylalanyl)piperidin-4-yl]-N-methylbutanamide; 4-[1-(3-carbamimidoyl-N-[[3-(2-oxopiperidin-1-yl)phenyl]sulfonyl]-L-phenylalanyl)piperidin-4-yl]-N-methylbutanamide; 4-[1-(3-carbamimidoyl-N-[[3-(6-oxopyridazin-1(6H)-yl)phenyl]sulfonyl]-L-phenylalanyl)piperidin-4-yl]-N-methylbutanamide; 4-[1-(N-[[3-(6-amino-2,3,4,5-tetrahydropyridin-3-yl)phenyl]sulfonyl]-3-carbamimidoyl-L-phenylalanyl)piperidin-4-yl]-N-methylbutanamide; 4-[1-(N-[[3-(6-aminopyridin-3-yl)phenyl]sulfonyl]-3-carbamimidoyl-L-phenylalanyl)piperidin-4-yl]-N-methylbutanamide; 4-[1-(N-[[3-(beta-alanylamino)phenyl]sulfonyl]-3-carbamimidoyl-L-phenylalanyl)piperidin-4-yl]-N-methylbutanamide; 4-[1-(N-[[3-(beta-alanylamino)phenyl]sulfonyl]-3-carbamimidoyl-L-phenylalanyl)piperidin-4-yl]butanamide; 4-[1-(N-[[3-(beta-alanylamino)phenyl]sulfonyl]-3-carbamimidoyl-L-phenylalanyl)piperidin-4-yl]butanoic acid; 4-[4-(N-[[3-(beta-alanylamino)phenyl]sulfonyl]-3-carbamimidoyl-L-phenylalanyl)piperazin-1-yl]-N-methyl-4-oxobutanamide; benzyl 4-(N-[[3-(beta-alanylamino)phenyl]sulfonyl]-3-carbamimidoyl-L-phenylalanyl)piperazine-1-carboxylate; ethyl 4-(N-[[3-(beta-alanylamino)phenyl]sulfonyl]-3-carbamimidoyl-L-phenylalanyl)piperazine-1-carboxylate; methyl (2R)-1-(N-[[3-(beta-alanylamino)phenyl]sulfonyl]-3-carbamimidoyl-L-phenylalanyl)piperidine-2-carboxylate; methyl (2S)-1-(N-[[3-(beta-alanylamino)phenyl]sulfonyl]-3-carbamimidoyl-L-phenylalanyl)piperidine-2-carboxylate; methyl 4-[1-(N-[[3-(beta-alanylamino)phenyl]sulfonyl]-3-carbamimidoyl-L-phenylalanyl)piperidin-4-yl]butanoate; N-(3-[[(1S)-1-(3-carbamimidoylbenzyl)-2-(2-methylpiperidin-1-yl)-2-oxoethyl]sulfamoyl]phenyl)-beta-alaninamide; N-(3-[[(1S)-1-(3-carbamimidoylbenzyl)-2-(4-methylpiperidin-1-yl)-2-oxoethyl]sulfamoyl]phenyl)-beta-alaninamide; N-(3-[[(1S)-1-(3-carbamimidoylbenzyl)-2-oxo-2-piperazin-1-ylethyl]sulfamoyl]phenyl)-beta-alaninamide; N-(3-[[(1S)-1-(3-carbamimidoylbenzyl)-2-oxo-2-piperidin-1-ylethyl]sulfamoyl]phenyl)-beta-alaninamide; N-(3-[[(1S)-1-(3-carbamimidoylbenzyl)-2-[4-[4-(methylamino)-4-oxobutyl]piperidin-1-yl]-2-oxoethyl]sulfamoyl]phenyl)azetidine-3-carboxamide; N-(3-[[(1S)-2-(4-benzylpiperidin-1-yl)-1-(3-carbamimidoylbenzyl)-2-oxoethyl]sulfamoyl]phenyl)-beta-alaninamide; N-(3-[[(1S)-2-[4-(2-carbamimidamidoethyl)piperidin-1-yl]-1-(3-carbamimidoylbenzyl)-2-oxoethyl]sulfamoyl]phenyl)-beta-alaninamide; N-[3-([(1S)-1-(3-carbamimidoylbenzyl)-2-[4-(4-hydroxyphenyl)piperazin-1-yl]-2-oxoethyl]sulfamoyl)phenyl]-beta-alaninamide
Ki: 0.00000043 mM for 4-[1-(N-[[3-(6-amino-2,3,4,5-tetrahydropyridin-3-yl)phenyl]sulfonyl]-3-carbamimidoyl-L-phenylalanyl)piperidin-4-yl]-N-methylbutanamide; 0.0000018 mM for N-(3-[[(1S)-2-[4-(2-carbamimidamidoethyl)piperidin-1-yl]-1-(3-carbamimidoylbenzyl)-2-oxoethyl]sulfamoyl]phenyl)-beta-alaninamide; 0.0000061 mM for methyl 4-[1-(N-[[3-(beta-alanylamino)phenyl]sulfonyl]-3-carbamimidoyl-L-phenylalanyl)piperidin-4-yl]butanoate; 0.0000063 mM for 4-[1-(N-[[3-(beta-alanylamino)phenyl]sulfonyl]-3-carbamimidoyl-L-phenylalanyl)piperidin-4-yl]-N-methylbutanamide; 0.0000075 mM for benzyl 4-(N-[[3-(beta-alanylamino)phenyl]sulfonyl]-3-carbamimidoyl-L-phenylalanyl)piperazine-1-carboxylate; 0.00001 mM for 4-[1-(N-[[3-(6-aminopyridin-3-yl)phenyl]sulfonyl]-3-carbamimidoyl-L-phenylalanyl)piperidin-4-yl]-N-methylbutanamide; 0.000012 mM for 4-[1-(N-[[3-(beta-alanylamino)phenyl]sulfonyl]-3-carbamimidoyl-L-phenylalanyl)piperidin-4-yl]butanamide; 0.000013 mM for 1-(N-[[3-(beta-alanylamino)phenyl]sulfonyl]-3-carbamimidoyl-L-phenylalanyl)piperidine-4-carboxamide; 0.000016 mM for N-(3-[[(1S)-1-(3-carbamimidoylbenzyl)-2-[4-[4-(methylamino)-4-oxobutyl]piperidin-1-yl]-2-oxoethyl]sulfamoyl]phenyl)azetidine-3-carboxamide; 0.000017 mM for N-(3-[[(1S)-2-(4-benzylpiperidin-1-yl)-1-(3-carbamimidoylbenzyl)-2-oxoethyl]sulfamoyl]phenyl)-beta-alaninamide; 0.000024 mM for 4-(1-[3-carbamimidoyl-N-[(4'-ethylbiphenyl-3-yl)sulfonyl]-L-phenylalanyl]piperidin-4-yl)-N-methylbutanamide; 0.000024 mM for 4-[1-(3-carbamimidoyl-N-[[3-(2-oxopiperazin-1-yl)phenyl]sulfonyl]-L-phenylalanyl)piperidin-4-yl]-N-methylbutanamide; 0.000028 mM for 4-(1-[3-carbamimidoyl-N-[(4'-ethoxybiphenyl-3-yl)sulfonyl]-L-phenylalanyl]piperidin-4-yl)-N-methylbutanamide; 0.00003 mM for 4-[1-(3-carbamimidoyl-N-[[3-(2-oxopiperidin-1-yl)phenyl]sulfonyl]-L-phenylalanyl)piperidin-4-yl]-N-methylbutanamide; 0.000031 mM for 1-(N-[[3-(b-alanylamino)phenyl]sulfonyl]-3-carbamimidoyl-L-phenylalanyl)piperidine-3-carboxamide; 0.000033 mM for N-(3-[[(1S)-1-(3-carbamimidoylbenzyl)-2-oxo-2-piperidin-1-ylethyl]sulfamoyl]phenyl)-beta-alaninamide; 0.000037 mM for N-(3-[[(1S)-1-(3-carbamimidoylbenzyl)-2-oxo-2-piperazin-1-ylethyl]sulfamoyl]phenyl)-beta-alaninamide; 0.000053 mM for 4-[4-(N-[[3-(beta-alanylamino)phenyl]sulfonyl]-3-carbamimidoyl-L-phenylalanyl)piperazin-1-yl]-N-methyl-4-oxobutanamide; 0.000053 mM for N-(3-[[(1S)-1-(3-carbamimidoylbenzyl)-2-(4-methylpiperidin-1-yl)-2-oxoethyl]sulfamoyl]phenyl)-beta-alaninamide; 0.000065 mM for ethyl 4-(N-[[3-(beta-alanylamino)phenyl]sulfonyl]-3-carbamimidoyl-L-phenylalanyl)piperazine-1-carboxylate; 0.000087 mM for 4-(1-[N-[(4'-tert-butylbiphenyl-3-yl)sulfonyl]-3-carbamimidoyl-L-phenylalanyl]piperidin-4-yl)-N-methylbutanamide; 0.000098 mM for 4-[1-(3-carbamimidoyl-N-[[3-(6-oxopyridazin-1(6H)-yl)phenyl]sulfonyl]-L-phenylalanyl)piperidin-4-yl]-N-methylbutanamide; 0.0001 mM for methyl (2R)-1-(N-[[3-(beta-alanylamino)phenyl]sulfonyl]-3-carbamimidoyl-L-phenylalanyl)piperidine-2-carboxylate; 0.00015 mM for N-[3-([(1S)-1-(3-carbamimidoylbenzyl)-2-[4-(4-hydroxyphenyl)piperazin-1-yl]-2-oxoethyl]sulfamoyl)phenyl]-beta-alaninamide; 0.000177 mM for 4-(1-[3-carbamimidoyl-N-[(3-pyrrolidin-1-ylphenyl)sulfonyl]-L-phenylalanyl]piperidin-4-yl)-N-methylbutanamide; 0.00018 mM for (2R)-1-(N-[[3-(beta-alanylamino)phenyl]sulfonyl]-3-carbamimidoyl-L-phenylalanyl)piperidine-2-carboxylic acid; 0.000255 mM for 4-[1-(N-[[3-(beta-alanylamino)phenyl]sulfonyl]-3-carbamimidoyl-L-phenylalanyl)piperidin-4-yl]butanoic acid; 0.00047 mM for N-(3-[[(1S)-1-(3-carbamimidoylbenzyl)-2-(2-methylpiperidin-1-yl)-2-oxoethyl]sulfamoyl]phenyl)-beta-alaninamide; 0.0024 mM for methyl (2S)-1-(N-[[3-(beta-alanylamino)phenyl]sulfonyl]-3-carbamimidoyl-L-phenylalanyl)piperidine-2-carboxylate; 0.011 mM for (2S)-1-(N-[[3-(beta-alanylamino)phenyl]sulfonyl]-3-carbamimidoyl-L-phenylalanyl)piperidine-2-carboxylic acid; 0.2 mM for 4-[1-(3-carbamimidoyl-N-[[3-(1H-imidazol-1-yl)phenyl]sulfonyl]-L-phenylalanyl)piperidin-4-yl]-N-methylbutanamide
Source tissue: epithelial cell
Application: medicine (matriptase may be considered to be a potential target for the development of anti-cancer drugs)
Names used: epithin; matriptase; MT-SP1; ST14; TADG-15; type II transmembrane protease